# GBX2
Organism: Homo sapiens
Identifier: P52951
Protein name: Homeobox protein GBX-2

Regulation collected from pathway and interaction resources:
- WNT1 (Proto-oncogene Wnt-1) activates GBX2 [SPIKE; PMID 18495817]
- AR (Androgen receptor) regulates transcription of GBX2 [HTRIdb; PMID 20610535]
- DLX5 (Homeobox protein DLX-5) induces transcription of GBX2 [Pavlidis2021; PMID 18697905]
- PAX2 (Paired box protein Pax-2) induces transcription of GBX2 [ExTRI, NTNU.Curated; PMID 17067785]
- Small molecules without a cited paper, each acts on GBX2: 31703, 36462, 4212 [CancerDrugsDB]

Intercellular roles and location: intracellular